Reaction: L-Glutamate_biomass + a tRNAglu = L-Glutamyl-tRNA-Glu
Not balanced or not checked.
Compounds:
- L-Glutamate_biomass (MNXM527755; seedM:cpd29804)
- a tRNAglu (MNXM90886; metacycM:GLT-tRNAs), C28H34N11O21P3*, charge -3, SMILES [*]OP(=O)([O-])OC[C@H]1O[C@@H](N2C=CC(N)=NC2=O)[C@H](O)[C@@H]1OP(=O)([O-])OC[C@H]1O[C@@H](N2C=CC(N)=NC2=O)[C@H](O)[C@@H]1OP(=O)([O-])OC[C@H]1O[C@@H](N2C=NC3=C(N)N=CN=C32)[C@H](O)[C@@H]1O
- L-Glutamyl-tRNA-Glu (MNXM731037; seedM:cpd12227)

The same reaction in each source database:
- ModelSEED: L-Glutamyl-tRNA-Glu = tRNA-Glu + L-Glutamate_biomass

Names: R_Bc6

Source identifiers: ModelSEED rxn31113
MetaNetX MNXR179653
